Target: RAB9B
Organism: Homo sapiens
Identifier: Q9NP90
Protein name: Ras-related protein Rab-9B

Regulation collected from pathway and interaction resources:
- ESR1 (Estrogen receptor) regulates transcription of RAB9B [HTRIdb; PMID 18414489]
- hsa-miR-15a-5p targets the mRNA of RAB9B [miRecords; PMID 18362358]
- hsa-miR-16 targets the mRNA of RAB9B [miRecords; PMID 18362358]

Intercellular roles and location: intracellular, plasma membrane